Reaction: 2-lysophosphatidylcholine acylhydrolase
KEGG reaction R07291

Equation
1-Acyl-sn-glycero-3-phosphocholine + H2O <=> sn-Glycero-3-phosphocholine + Carboxylate

Compounds
H2O (C00001, H2O)
Carboxylate (C00060, CO2R)
sn-Glycero-3-phosphocholine (C00670, C8H21NO6P)
1-Acyl-sn-glycero-3-phosphocholine (C04230, C9H20NO7PR)

Substrate-product pairs
Carboxylate / 1-Acyl-sn-glycero-3-phosphocholine (RC00020)
sn-Glycero-3-phosphocholine / 1-Acyl-sn-glycero-3-phosphocholine (RC00041)

Enzymes
lysophospholipase (EC 3.1.1.5)
